Rosiglitazone Drug Metabolism Action Pathway (PW144537)

Organism: Homo sapiens
Category: Drug Action

Compounds and other labels in the diagram:
Rosiglitazone